Carbon fixation in photosynthetic organisms in Saccharomyces cerevisiae S288C
Subsystem of Smallbone2013 - Yeast metabolic model with linlog rate law (BioModels BIOMD0000000471), a genome-scale metabolic model of Saccharomyces cerevisiae S288C. It holds 5 reactions.
The model assigns no subsystems; reactions are grouped by the KEGG pathway of their KEGG reaction, so a group may be only a fragment of its pathway.

1. L-alanine transaminase
   L-glutamate + pyruvate ⇌ 2-oxoglutarate + L-alanine  (cell)

2. aspartate transaminase
   L-glutamate + oxaloacetate ⇌ 2-oxoglutarate + L-aspartate  (cell)

3. malate dehydrogenase
   (S)-malate + NAD ⇌ NADH + oxaloacetate  (cell)

4. phosphoglycerate kinase
   1,3-bisphospho-D-glycerate + ADP ⇌ 3-phosphoglycerate + ATP  (cell)

5. ribulose 5-phosphate 3-epimerase
   D-xylulose 5-phosphate ⇌ D-ribulose 5-phosphate  (cell)